Prostaglandin biosynthesis in Homo sapiens (Human)

Class: Lipid metabolism

Member: Cytosolic phospholipase A2, gene PLA2G4A, UniProt P47712, EC 3.1.1.4, 3.1.1.5
  a 1,2-diacyl-sn-glycero-3-phosphocholine + H2O => a 1-acyl-sn-glycero-3-phosphocholine + a fatty acid + H(+) [RHEA:15801] PMID:10358058, PMID:12672805, PMID:14709560, PMID:16617059, PMID:17472963, PMID:18451993, PMID:7794891, PMID:8619991, PMID:8702602
  a 1-O-alkyl-2-acyl-sn-glycero-3-phosphocholine + H2O => a 1-O-alkyl-sn-glycero-3-phosphocholine + a fatty acid + H(+) [RHEA:36231] PMID:10358058, PMID:7794891
  a 1-acyl-sn-glycero-3-phosphocholine + H2O => sn-glycerol 3-phosphocholine + a fatty acid + H(+) [RHEA:15177] PMID:12672805, PMID:16617059
  1-hexadecanoyl-2-(5Z,8Z,11Z,14Z-eicosatetraenoyl)-sn-glycero-3-phosphocholine + H2O => 1-hexadecanoyl-sn-glycero-3-phosphocholine + (5Z,8Z,11Z,14Z)-eicosatetraenoate + H(+) [RHEA:40427] PMID:10358058, PMID:12672805, PMID:14709560, PMID:16617059, PMID:17472963, PMID:7794891
  1,2-di-(5Z,8Z,11Z,14Z-eicosatetraenoyl)-sn-glycero-3-phosphocholine + H2O => 1-(5Z,8Z,11Z,14Z-eicosatetraenoyl)-sn-glycero-3-phosphocholine + (5Z,8Z,11Z,14Z)-eicosatetraenoate + H(+) [RHEA:41075] PMID:7794891
  1-octadecanoyl-2-(5Z,8Z,11Z,14Z-eicosatetraenoyl)-sn-glycero-3-phosphocholine + H2O => 1-octadecanoyl-sn-glycero-3-phosphocholine + (5Z,8Z,11Z,14Z)-eicosatetraenoate + H(+) [RHEA:40519] PMID:18451993, PMID:7794891, PMID:9425121
  1-hexadecanoyl-2-(9Z,12Z-octadecadienoyl)-sn-glycero-3-phosphocholine + H2O => (9Z,12Z)-octadecadienoate + 1-hexadecanoyl-sn-glycero-3-phosphocholine + H(+) [RHEA:40811] PMID:14709560
  1-octadecanoyl-2-(9Z,12Z,15Z-octadecatrienoyl)-sn-glycero-3-phosphocholine + H2O => (9Z,12Z,15Z)-octadecatrienoate + 1-octadecanoyl-sn-glycero-3-phosphocholine + H(+) [RHEA:41307] PMID:7794891
  1-(5Z,8Z,11Z,14Z-eicosatetraenoyl)-2-hexadecanoyl-sn-glycero-3-phosphocholine + H2O => 1-(5Z,8Z,11Z,14Z-eicosatetraenoyl)-sn-glycero-3-phosphocholine + hexadecanoate + H(+) [RHEA:41071] PMID:7794891
  1-O-hexadecyl-2-(5Z,8Z,11Z,14Z)-eicosatetraenoyl-sn-glycero-3-phosphocholine + H2O => 1-O-hexadecyl-sn-glycero-3-phosphocholine + (5Z,8Z,11Z,14Z)-eicosatetraenoate + H(+) [RHEA:41067] PMID:10358058, PMID:7794891
  1,2-di-(9Z-octadecenoyl)-sn-glycero-3-phospho-(1'-sn-glycerol) + H2O => 1-(9Z-octadecenoyl)-sn-glycero-3-phospho-(1'-sn-glycerol) + (9Z)-octadecenoate + H(+) [RHEA:41123] PMID:9425121
  1-octadecanoyl-2-(5Z,8Z,11Z,14Z-eicosatetraenoyl)-sn-glycero-3-phosphate + H2O => 1-octadecanoyl-sn-glycero-3-phosphate + (5Z,8Z,11Z,14Z)-eicosatetraenoate + H(+) [RHEA:40451] PMID:9425121
  1-hexadecanoyl-sn-glycero-3-phosphocholine + H2O => sn-glycerol 3-phosphocholine + hexadecanoate + H(+) [RHEA:40435] PMID:12672805, PMID:16617059
  2-(prostaglandin E2)-sn-glycero-3-phosphoethanolamine + H2O => sn-glycero-3-phosphoethanolamine + prostaglandin E2 + H(+) [RHEA:53704] PMID:27642067
  2-[(15S)-hydroxy-(5Z,8Z,11Z,13E)-eicosatetraenoyl]-sn-glycero-3-phosphocholine + H2O => (15S)-hydroxy-(5Z,8Z,11Z,13E)-eicosatetraenoate + sn-glycerol 3-phosphocholine + H(+) [RHEA:53700] PMID:27642067
  2-[(15R)-hydroxy-(5Z,8Z,11Z,13E)-eicosatetraenoyl]-sn-glycero-3-phosphocholine + H2O => (15R)-hydroxy-(5Z,8Z,11Z,13E)-eicosatetraenoate + sn-glycerol 3-phosphocholine + H(+) [RHEA:53696] PMID:27642067
  2-(prostaglandin E2)-sn-glycero-3-phosphocholine + H2O => prostaglandin E2 + sn-glycerol 3-phosphocholine + H(+) [RHEA:53692] PMID:27642067
  2-[(11R)-hydroxy-(5Z,8Z,12E,14Z)-eicosatetraenoyl]-sn-glycero-3-phosphocholine + H2O => (11R)-hydroxy-(5Z,8Z,12E,14Z)-eicosatetraenoate + sn-glycerol 3-phosphocholine + H(+) [RHEA:53688] PMID:27642067
  1-(5Z,8Z,11Z,14Z-eicosatetraenoyl)-2-O-hexadecyl-sn-glycero-3-phosphocholine + H2O => 2-O-hexadecyl-sn-glycero-3-phosphocholine + (5Z,8Z,11Z,14Z)-eicosatetraenoate + H(+) [RHEA:41271] PMID:7794891
  1-octadecanoyl-2-(5Z,8Z,11Z,14Z-eicosatetraenoyl)-sn-glycero-3-phosphocholine + glycerol => 1-(5Z,8Z,11Z,14Z-eicosatetraenoyl)-glycerol + 1-octadecanoyl-sn-glycero-3-phosphocholine [RHEA:41099] PMID:7794891
  1-octadecanoyl-2-(9Z,12Z,15Z-octadecatrienoyl)-sn-glycero-3-phosphocholine + glycerol => 1-(9Z,12Z,15Z-octadecatrienoyl)-glycerol + 1-octadecanoyl-sn-glycero-3-phosphocholine [RHEA:41087] PMID:7794891
  Regulation: Activated by cytosolic calcium, which is necessary for binding to membrane lipids (PubMed:12672805). Activated by phosphorylation in response to mitogenic stimuli (PubMed:8381049). Activated by ceramide-1-phosphate. Binding (via C2 domain) to ceramide-1-phosphate increases the affinity for membrane lipids (PubMed:17472963). Can be activated by phosphoinositides in the absence of calcium (PubMed:12672805). Inhibited by ANXA5 in a calcium- and substrate-dependent way (PubMed:9425121).
  Location: Cytoplasm. Golgi apparatus membrane. Nucleus envelope
  Function: Has primarily calcium-dependent phospholipase and lysophospholipase activities, with a major role in membrane lipid remodeling and biosynthesis of lipid mediators of the inflammatory response (PubMed:10358058, PubMed:14709560, PubMed:16617059, PubMed:17472963, PubMed:18451993, PubMed:27642067, PubMed:7794891, PubMed:8619991, PubMed:8702602, PubMed:9425121). Plays an important role in embryo implantation and parturition through its ability to trigger prostanoid production (By similarity). Preferentially hydrolyzes the ester bond of the fatty acyl group attached at sn-2 position of phospholipids (phospholipase A2 activity) (PubMed:10358058, PubMed:17472963, PubMed:18451993, PubMed:7794891, PubMed:8619991, PubMed:9425121). Selectively hydrolyzes sn-2 arachidonoyl group from membrane phospholipids, providing the precursor for eicosanoid biosynthesis via the cyclooxygenase pathway (PubMed:10358058, PubMed:17472963, PubMed:18451993, PubMed:7794891, PubMed:9425121). In an alternative pathway of eicosanoid biosynthesis, hydrolyzes sn-2 fatty acyl chain of eicosanoid lysophospholipids to release free bioactive eicosanoids (PubMed:27642067). Hydrolyzes the ester bond of the fatty acyl group attached at sn-1 position of phospholipids (phospholipase A1 activity) only if an ether linkage rather than an ester linkage is present at the sn-2 position. This hydrolysis is not stereospecific (PubMed:7794891). Has calcium-independent phospholipase A2 and lysophospholipase activities in the presence of phosphoinositides (PubMed:12672805). Has O-acyltransferase activity. Catalyzes the transfer of fatty acyl chains from phospholipids to a primary hydroxyl group of glycerol (sn-1 or sn-3), potentially contributing to monoacylglycerol synthesis (PubMed:7794891).
  Evidence for the pathway: experimental (PMID:18451993)
Member: Prostaglandin E synthase, gene PTGES, UniProt O14684, EC 5.3.99.3, 1.11.1.-, 2.5.1.18
  prostaglandin H2 => prostaglandin E2 [RHEA:12893] PMID:10377395, PMID:10869354, PMID:12244105, PMID:12460774, PMID:12672824, PMID:16439136, PMID:18682561, PMID:26755582, PMID:27684486
  2-glyceryl-prostaglandin H2 => 2-glyceryl-prostaglandin E2 [RHEA:53324] PMID:12244105
  prostaglandin G2 => (15S)-15-hydroperoxy-prostaglandin E2 [RHEA:64364] PMID:12672824
  1-chloro-2,4-dinitrobenzene + glutathione => 2,4-dinitrophenyl-S-glutathione + chloride + H(+) [RHEA:51220] PMID:12672824, PMID:27684486
  (5S)-hydroperoxy-(6E,8Z,11Z,14Z)-eicosatetraenoate + 2 glutathione = (5S)-hydroxy-(6E,8Z,11Z,14Z)-eicosatetraenoate + glutathione disulfide + H2O [RHEA:48620] PMID:12244105
  prostaglandin H3 => prostaglandin E3 [RHEA:50452] PMID:17519235
  Cofactors: glutathione
  Regulation: Induced by interleukin IL1B.
  Location: Membrane; Multi-pass membrane protein. Cytoplasm, perinuclear region
  Evidence for the pathway: experimental (PMID:10869354)
Member: Prostaglandin E synthase 2, gene PTGES2, UniProt Q9H7Z7, EC 5.3.99.3
  prostaglandin H2 => prostaglandin E2 [RHEA:12893] PMID:12804604, PMID:17585783, PMID:18198127
  prostaglandin H2 => (12S)-hydroxy-(5Z,8E,10E)-heptadecatrienoate + malonaldehyde [RHEA:48644] PMID:17585783
  Regulation: Isomerase activity is increased by sulfhydril compounds. Dithiothreitol (DTT) is most effective, followed by dihydrolipoic acid, glutathione (GSH) and 2-mercaptoethanol.
  Location: Golgi apparatus membrane; Single-pass membrane protein. [Prostaglandin E synthase 2 truncated form]: Cytoplasm, perinuclear region
  Function: Isomerase that catalyzes the conversion of PGH2 into the more stable prostaglandin E2 (PGE2) (in vitro) (PubMed:12804604, PubMed:17585783, PubMed:18198127). The biological function and the GSH-dependent property of PTGES2 is still under debate (PubMed:17585783, PubMed:18198127). In vivo, PTGES2 could form a complex with GSH and heme and would not participate in PGE2 synthesis but would catalyze the degradation of prostaglandin E2 H2 (PGH2) to 12(S)-hydroxy-5(Z),8(E),10(E)-heptadecatrienoic acid (HHT) and malondialdehyde (MDA) (By similarity) (PubMed:17585783).
Member: Prostaglandin E synthase 3, gene PTGES3, UniProt Q15185, EC 5.3.99.3
  prostaglandin H2 = prostaglandin E2 [RHEA:12893] PMID:10922363
  Location: Cytoplasm
  Evidence for the pathway: experimental (PMID:10922363)
Member: Prostaglandin G/H synthase 1, gene PTGS1, UniProt P23219, EC 1.14.99.1
  (5Z,8Z,11Z,14Z)-eicosatetraenoate + AH2 + 2 O2 => prostaglandin H2 + A + H2O [RHEA:23728] PMID:7947975
  (5Z,8Z,11Z,14Z)-eicosatetraenoate + 2 O2 => prostaglandin G2 [RHEA:42596] PMID:7947975
  prostaglandin G2 + AH2 => prostaglandin H2 + A + H2O [RHEA:42600] PMID:7947975
  (9Z,12Z)-octadecadienoate + AH2 + O2 => (9R)-hydroxy-(10E,12Z)-octadecadienoate + A + H2O [RHEA:75447]
  (9Z,12Z)-octadecadienoate + AH2 + O2 => (9S)-hydroxy-(10E,12Z)-octadecadienoate + A + H2O [RHEA:75459]
  (9Z,12Z)-octadecadienoate + AH2 + O2 => (13S)-hydroxy-(9Z,11E)-octadecadienoate + A + H2O [RHEA:75451]
  (9Z,12Z)-octadecadienoate + AH2 + O2 => (13R)-hydroxy-(9Z,11E)-octadecadienoate + A + H2O [RHEA:75455]
  Cofactors: heme b
  Regulation: The cyclooxygenase activity is inhibited by nonsteroidal anti-inflammatory drugs (NSAIDs) including ibuprofen, flurbiprofen, ketoprofen, naproxen, flurbiprofen, anirolac, fenclofenac and diclofenac.
  Location: Microsome membrane; Peripheral membrane protein. Endoplasmic reticulum membrane; Peripheral membrane protein
  Evidence for the pathway: experimental (PMID:7947975)
Member: Prostaglandin G/H synthase 2, gene PTGS2, UniProt P35354, EC 1.14.99.1
  (5Z,8Z,11Z,14Z)-eicosatetraenoate + AH2 + 2 O2 => prostaglandin H2 + A + H2O [RHEA:23728] PMID:16373578, PMID:22942274, PMID:26859324, PMID:27226593, PMID:7592599, PMID:7947975, PMID:9261177
  (5Z,8Z,11Z,14Z)-eicosatetraenoate + 2 O2 => prostaglandin G2 [RHEA:42596] PMID:22942274, PMID:7592599, PMID:7947975, PMID:9261177
  prostaglandin G2 + AH2 => prostaglandin H2 + A + H2O [RHEA:42600] PMID:22942274, PMID:7592599, PMID:7947975, PMID:9261177
  (5Z,8Z,11Z,14Z,17Z)-eicosapentaenoate + 2 O2 => prostaglandin G3 [RHEA:50444] PMID:19540099, PMID:17519235
  prostaglandin G3 + AH2 => prostaglandin H3 + A + H2O [RHEA:50448] PMID:19540099, PMID:17519235
  (8Z,11Z,14Z)-eicosatrienoate + 2 O2 => prostaglandin G1 [RHEA:50424] PMID:11939906
  prostaglandin G1 + AH2 => prostaglandin H1 + A + H2O [RHEA:50432] PMID:11939906
  2-(5Z,8Z,11Z,14Z)-eicosatetraenoyl-sn-glycero-3-phosphoethanolamine + 2 O2 => 2-(prostaglandin G2)-sn-glycero-3-phosphoethanolamine [RHEA:54204] PMID:27642067
  2-(prostaglandin G2)-sn-glycero-3-phosphoethanolamine + AH2 => 2-(prostaglandin H2)-sn-glycero-3-phosphoethanolamine + A + H2O [RHEA:54208] PMID:27642067
  2-(5Z,8Z,11Z,14Z)-eicosatetraenoyl-sn-glycero-3-phosphocholine + 2 O2 => 2-(prostaglandin G2)-sn-glycero-3-phosphocholine [RHEA:54212] PMID:27642067
  2-(prostaglandin G2)-sn-glycero-3-phosphocholine + AH2 => 2-(prostaglandin H2)-sn-glycero-3-phosphocholine + A + H2O [RHEA:54216] PMID:27642067
  (15S)-hydroperoxy-(5Z,8Z,11Z,13E)-eicosatetraenoate + AH2 => (15S)-hydroxy-(5Z,8Z,11Z,13E)-eicosatetraenoate + A + H2O [RHEA:48856] PMID:9261177
  2-(5Z,8Z,11Z,14Z)-eicosatetraenoyl-sn-glycero-3-phosphocholine + AH2 + O2 => 2-[(15S)-hydroxy-(5Z,8Z,11Z,13E)-eicosatetraenoyl]-sn-glycero-3-phosphocholine + A + H2O [RHEA:53684] PMID:27642067
  2-(5Z,8Z,11Z,14Z)-eicosatetraenoyl-sn-glycero-3-phosphocholine + AH2 + O2 => 2-[(15R)-hydroxy-(5Z,8Z,11Z,13E)-eicosatetraenoyl]-sn-glycero-3-phosphocholine + A + H2O [RHEA:53680] PMID:27642067
  2-(5Z,8Z,11Z,14Z)-eicosatetraenoyl-sn-glycero-3-phosphocholine + AH2 + O2 => 2-[(11R)-hydroxy-(5Z,8Z,12E,14Z)-eicosatetraenoyl]-sn-glycero-3-phosphocholine + A + H2O [RHEA:53676] PMID:27642067
  (9Z,12Z)-octadecadienoate + AH2 + O2 => 9-hydroxy-(10E,12Z)-octadecadienoate + A + H2O [RHEA:50864] PMID:11034610, PMID:11192938, PMID:7642610
  (9Z,12Z)-octadecadienoate + AH2 + O2 => 13-hydroxy-(9Z,11E)-octadecadienoate + A + H2O [RHEA:50860] PMID:11034610, PMID:11192938, PMID:7642610
  (5Z,8Z,11Z,14Z)-eicosatetraenoate + AH2 + O2 => (15R)-hydroxy-(5Z,8Z,11Z,13E)-eicosatetraenoate + A + H2O [RHEA:50856] PMID:11034610, PMID:11192938
  (5Z,8Z,11Z,14Z)-eicosatetraenoate + AH2 + O2 => (11R)-hydroxy-(5Z,8Z,12E,14Z)-eicosatetraenoate + A + H2O [RHEA:50852] PMID:11034610, PMID:11192938
  (5Z,8Z,11Z,14Z,17Z)-eicosapentaenoate + AH2 + O2 => (11R)-hydroxy-(5Z,8Z,12E,14Z,17Z)-eicosapentaenoate + A + H2O [RHEA:50848] PMID:11034610, PMID:11192938
  (5Z,8Z,11Z,14Z,17Z)-eicosapentaenoate + AH2 + O2 => (18S)-hydroxy-(5Z,8Z,11Z,14Z,16E)-eicosapentaenoate + A + H2O [RHEA:50200] PMID:21206090
  (5Z,8Z,11Z,14Z,17Z)-eicosapentaenoate + AH2 + O2 => (18R)-hydroxy-(5Z,8Z,11Z,14Z,16E)-eicosapentaenoate + A + H2O [RHEA:48836] PMID:11034610, PMID:11192938, PMID:21206090
  (5Z,8Z,11Z,14Z,17Z)-eicosapentaenoate + AH2 + O2 => (15R)-hydroxy-(5Z,8Z,11Z,13E,17Z)-eicosapentaenoate + A + H2O [RHEA:48840] PMID:11034610, PMID:11192938, PMID:21206090
  (5Z,8Z,11Z,14Z,17Z)-eicosapentaenoate + AH2 + O2 => (15S)-hydroxy-(5Z,8Z,11Z,13E,17Z)-eicosapentaenoate + A + H2O [RHEA:50196] PMID:21206090
  (7Z,10Z,13Z,16Z,19Z)-docosapentaenoate + AH2 + O2 => 13R-hydroxy-(7Z,10Z,14E,16Z,19Z)-docosapentaenoate + A + H2O [RHEA:48852] PMID:26236990
  (4Z,7Z,10Z,13Z,16Z,19Z)-docosahexaenoate + AH2 + O2 => 13-hydroxy-(4Z,7Z,10Z,14E,16Z,19Z)-docosahexaenoate + A + H2O [RHEA:48820] PMID:12391014
  (5S)-hydroxy-(6E,8Z,11Z,14Z)-eicosatetraenoate + AH2 + O2 => (5S,15R)-dihydroxy-(6E,8Z,11Z,13E)-eicosatetraenoate + A + H2O [RHEA:48812] PMID:22068350
  (4Z,7Z,10Z,13Z,16Z,19Z)-docosahexaenoate + AH2 + O2 => 17R-hydroxy-(4Z,7Z,10Z,13Z,15E,19Z)-docosahexaenoate + A + H2O [RHEA:48816] PMID:12391014
  (5S)-hydroxy-(6E,8Z,11Z,14Z)-eicosatetraenoate + AH2 + O2 => (5S,15S)-dihydroxy-(6E,8Z,11Z,13E)-eicosatetraenoate + A + H2O [RHEA:48808] PMID:22068350
  (5S)-hydroxy-(6E,8Z,11Z,14Z)-eicosatetraenoate + AH2 + O2 => (5S,11R)-dihydroxy-(6E,8Z,12E,14Z)-eicosatetraenoate + A + H2O [RHEA:48804] PMID:22068350, PMID:26282205
  2-(5Z,8Z,11Z,14Z-eicosatetraenoyl)-glycerol + 2 O2 => 2-glyceryl-prostaglandin G2 [RHEA:45288] PMID:22942274
  2-glyceryl-prostaglandin G2 + AH2 => 2-glyceryl-prostaglandin H2 + A + H2O [RHEA:45292] PMID:22942274
  (5Z,8Z,11Z,14Z)-eicosatetraenoate + O2 => (15R)-hydroperoxy-(5Z,8Z,11Z,13E)-eicosatetraenoate [RHEA:42284] PMID:9048568
  (5Z,8Z,11Z,14Z)-eicosatetraenoate + O2 => 11R-hydroperoxy-(5Z,8Z,12E,14Z)-eicosatetraenoate [RHEA:42280] PMID:9048568
  (9Z,12Z)-octadecadienoate + AH2 + O2 => (9R)-hydroxy-(10E,12Z)-octadecadienoate + A + H2O [RHEA:75447]
  (9Z,12Z)-octadecadienoate + AH2 + O2 => (9S)-hydroxy-(10E,12Z)-octadecadienoate + A + H2O [RHEA:75459]
  (9Z,12Z)-octadecadienoate + AH2 + O2 => (13S)-hydroxy-(9Z,11E)-octadecadienoate + A + H2O [RHEA:75451]
  (9Z,12Z)-octadecadienoate + AH2 + O2 => (13R)-hydroxy-(9Z,11E)-octadecadienoate + A + H2O [RHEA:75455]
  Cofactors: heme b
  Regulation: The cyclooxygenase activity is inhibited by nonsteroidal anti-inflammatory drugs (NSAIDs) including aspirin, ibuprofen, flurbiprofen, celecoxib, flufenamic, mefenamic and tolfenamic acids as well as by hydroperoxide scavenger erythrocyte glutathione peroxidase GPX1 (PubMed:26859324, PubMed:27226593, PubMed:7592599, PubMed:9048568). Aspirin triggers enzyme acetylation turning off its ability to generate pro-inflammatory prostaglandins, but switches on its capacity to produce anti-inflammatory lipid mediators involved in inflammation resolution (PubMed:11034610, PubMed:12391014). Aspirin enhances lipoxygenase-type activity toward production of epimers with R stereochemistry such as 15R-HETE, 18R-HEPE, 15R-HEPE and 17R-HDHA (PubMed:11034610, PubMed:11192938, PubMed:12391014, PubMed:21206090, PubMed:22068350, PubMed:9048568). Atorvastatin, a cholesterol-lowering drug, triggers enzyme S-nitrosylation increasing production of 13-series resolvins (RvTs) (PubMed:26236990).
  Location: Microsome membrane; Peripheral membrane protein. Endoplasmic reticulum membrane; Peripheral membrane protein. Nucleus inner membrane; Peripheral membrane protein. Nucleus outer membrane; Peripheral membrane protein
  Function: Dual cyclooxygenase and peroxidase in the biosynthesis pathway of prostanoids, a class of C20 oxylipins mainly derived from arachidonate ((5Z,8Z,11Z,14Z)-eicosatetraenoate, AA, C20:4(n-6)), with a particular role in the inflammatory response (PubMed:11939906, PubMed:16373578, PubMed:17519235, PubMed:19540099, PubMed:22942274, PubMed:26859324, PubMed:27226593, PubMed:7592599, PubMed:7947975, PubMed:9261177). The cyclooxygenase activity oxygenates AA to the hydroperoxy endoperoxide prostaglandin G2 (PGG2), and the peroxidase activity reduces PGG2 to the hydroxy endoperoxide prostaglandin H2 (PGH2), the precursor of all 2-series prostaglandins and thromboxanes (PubMed:16373578, PubMed:22942274, PubMed:26859324, PubMed:27226593, PubMed:7592599, PubMed:7947975, PubMed:9261177). This complex transformation is initiated by abstraction of hydrogen at carbon 13 (with S-stereochemistry), followed by insertion of molecular O2 to form the endoperoxide bridge between carbon 9 and 11 that defines prostaglandins. The insertion of a second molecule of O2 (bis-oxygenase activity) yields a hydroperoxy group in PGG2 that is then reduced to PGH2 by two electrons (PubMed:16373578, PubMed:22942274, PubMed:26859324, PubMed:27226593, PubMed:7592599, PubMed:7947975, PubMed:9261177). Similarly catalyzes successive cyclooxygenation and peroxidation of dihomo-gamma-linoleate (DGLA, C20:3(n-6)) and eicosapentaenoate (EPA, C20:5(n-3)) to PGH1 and PGH3, the precursors of 1- and 3-series prostaglandins respectively, though arachidonate (AA, C20:4(n-6)) remains the preferred substrate (PubMed:11939906, PubMed:17519235, PubMed:19540099). In an alternative pathway of prostanoid biosynthesis, converts 2-arachidonoyl lysophospholipids to prostanoid lysophospholipids, which are then hydrolyzed by intracellular phospholipases to release free prostanoids (PubMed:27642067). Metabolizes 2-arachidonoyl glycerol yielding the glyceryl ester of PGH2, a process that can contribute to pain response (PubMed:22942274). Generates lipid mediators from n-3 and n-6 polyunsaturated fatty acids (PUFAs) via a lipoxygenase-type mechanism. Oxygenates PUFAs to hydroperoxy compounds and then reduces them to corresponding alcohols (PubMed:11034610, PubMed:11192938, PubMed:9048568, PubMed:9261177). Plays a role in the generation of resolution phase interaction products (resolvins) during both sterile and infectious inflammation (PubMed:12391014). Metabolizes docosahexaenoate (DHA, C22:6(n-3)) to 17R-HDHA, a precursor of the D-series resolvins (RvDs) (PubMed:12391014). As a component of the biosynthetic pathway of E-series resolvins (RvEs), converts eicosapentaenoate (EPA, C20:5(n-3)) primarily to 18S-HEPE that is further metabolized by ALOX5 and LTA4H to generate 18S-RvE1 and 18S-RvE2 (PubMed:21206090). In vascular endothelial cells, converts docosapentaenoate (DPA, C22:5(n-3)) to 13R-HDPA, a precursor for 13-series resolvins (RvTs) shown to activate macrophage phagocytosis during bacterial infection (PubMed:26236990). In activated leukocytes, contributes to oxygenation of hydroxyeicosatetraenoates (HETE) to diHETES (5,15-diHETE and 5,11-diHETE) (PubMed:22068350, PubMed:26282205). Can also use linoleate (LA, (9Z,12Z)-octadecadienoate, C18:2(n-6)) as substrate and produce hydroxyoctadecadienoates (HODEs) in a regio- and stereospecific manner, being (9R)-HODE ((9R)-hydroxy-(10E,12Z)-octadecadienoate) and (13S)-HODE ((13S)-hydroxy-(9Z,11E)-octadecadienoate) its major products (By similarity) (PubMed:7642610). During neuroinflammation, plays a role in neuronal secretion of specialized preresolving mediators (SPMs) 15R-lipoxin A4 that regulates phagocytic microglia (By similarity).
  Evidence for the pathway: experimental (PMID:26859324, PMID:27226593)
